L-isoleucine biosynthesis in Yersinia pestis bv. Antiqua (strain Angola)

Class: Amino-acid biosynthesis

Sub-pathway: L-isoleucine from 2-oxobutanoate
Step 2 of 4: Ketol-acid reductoisomerase (NADP(+)), gene ilvC (YpAngola_A0493), UniProt A9R8G1, EC 1.1.1.86
  (2R)-2,3-dihydroxy-3-methylbutanoate + NADP(+) = (2S)-2-acetolactate + NADPH + H(+) [RHEA:22068]
  (2R,3R)-2,3-dihydroxy-3-methylpentanoate + NADP(+) = (S)-2-ethyl-2-hydroxy-3-oxobutanoate + NADPH + H(+) [RHEA:13493]
  Cofactors: Mg(2+)
  Evidence for the pathway: by sequence model
Step 3 of 4: Dihydroxy-acid dehydratase, gene ilvD (YpAngola_A0485), UniProt A9R8F3, EC 4.2.1.9
  (2R)-2,3-dihydroxy-3-methylbutanoate => 3-methyl-2-oxobutanoate + H2O [RHEA:24809]
  (2R,3R)-2,3-dihydroxy-3-methylpentanoate => (S)-3-methyl-2-oxopentanoate + H2O [RHEA:27694]
  Cofactors: [2Fe-2S] cluster, Mg(2+)
  Function: Functions in the biosynthesis of branched-chain amino acids. Catalyzes the dehydration of (2R,3R)-2,3-dihydroxy-3-methylpentanoate (2,3-dihydroxy-3-methylvalerate) into 2-oxo-3-methylpentanoate (2-oxo-3-methylvalerate) and of (2R)-2,3-dihydroxy-3-methylbutanoate (2,3-dihydroxyisovalerate) into 2-oxo-3-methylbutanoate (2-oxoisovalerate), the penultimate precursor to L-isoleucine and L-valine, respectively.
  Evidence for the pathway: by sequence model
